Isopentenyladenosine
Homo sapiens, Comparative Toxicogenomics Database, MeSH D007541

Effects on cell and tissue processes:
- Isopentenyladenosine results in decreased cellular metabolic process, in A549 Cells (PMID 35066937)
- Isopentenyladenosine results in decreased cellular metabolic process, in Lung, Cell Line, Tumor (PMID 35066937)
